MNXR185787: cysteinylglycine-S-conjugate dipeptidase

Reaction: (Z)-1-(L-cysteinylglycin-S-yl)-N-hydroxy-omega-(methylsulfanyl)heptan-1-imine + H2O = (Z)-1-(L-cystein-S-yl)-N-hydroxy-omega-(methylsulfanyl)heptan-1-imine + glycine
Mass and charge balanced.
EC numbers: 3.4.13.23 (cysteinylglycine-S-conjugate dipeptidase)

The same reaction in each source database:
- MetaCyc RXN-19592: (Z)-1-(L-cysteinylglycin-S-yl)-N-hydroxy-omega-(methylsulfanyl)heptan-1-imine + H2O => (Z)-1-(L-cystein-S-yl)-N-hydroxy-omega-(methylsulfanyl)heptan-1-imine + glycine
- ModelSEED rxn44540: H2O + 7-methylthioheptylhydroximoyl-cysteinylglycine = Glycine + S-7-methylthioheptylhydroximoyl-L-cysteine
